Ommochrome biosynthesis: steps and enzymes across species

Class: Pigment biosynthesis. Curated in 16 organisms.

Members:
- Tryptophan 2,3-dioxygenase (EC 1.13.11.11), 16 proteins: L-tryptophan + O2 = N-formyl-L-kynurenine
